10beta,14beta-dihydroxytaxa-4(20),11-dien-5alpha-yl acetate (cpd21384) in ModelSEED biochemistry

formula C22H34O4, charge 0, mass 362.0; SMILES C=C1[C@@H](OC(C)=O)CC[C@@]2(C)C[C@H](O)C3=C(C)C[C@H](O)[C@@H](C[C@H]12)C3(C)C; InChIKey KHXOPJUQEGBFTQ-WDHPPJNLSA-N

Synonyms: 5alpha-Acetoxy-10beta,14beta-dihydroxytaxadiene

KEGG C20151; MetaCyc CPD-9194; ChEBI 63663

Formed in:
- NADPH + O2 + H+ + 5alpha-Acetoxytaxa-4(20),11(12)-dien-10beta-ol => H2O + NADP + 10beta,14beta-dihydroxytaxa-4(20),11-dien-5alpha-yl acetate (rxn16708, EC 1.14.13.-, 1.14.13.146)
- O2 + 5alpha-Acetoxytaxa-4(20),11(12)-dien-10beta-ol + Reduced flavin <=> H2O + H+ + Flavin + 10beta,14beta-dihydroxytaxa-4(20),11-dien-5alpha-yl acetate (rxn45029, EC 1.14.13.146)
Consumed in:
- 10beta,14beta-dihydroxytaxa-4(20),11-dien-5alpha-yl acetate => 10-Deacetyl-2-debenzoylbaccatin III (rxn39687)